# AP2M1
Type: protein
Organism: Homo sapiens
Identifier: Q96CW1
Protein name: AP-2 complex subunit mu

Curated causal relations that act on it:
AAK1 (AP2-associated protein kinase 1) up-regulates AP2M1 by phosphorylation at Thr156 (SQITSQVtGQIGWRR).
  Evidence (PMID 11877461; Homo sapiens, neuron): Aak1 is enriched at presynaptic terminals, whereas in nonneuronal cells it colocalizes with clathrin and ap2 in clathrin-coated pits and at the leading edge of migrating cells. Aak1 specifically phosphorylates the mu subunit in vitro, and stage-specific assays for endocytosis show that mu phosphorylation by aak1 results in a decrease in ap2-stimulated transferrin internalization. Together, these results provide strong evidence that aak1 is the endogenous mu 2 kinase and plays a regulatory role in clathrin-mediated endocytosis.

LRRK2 (Leucine-rich repeat serine/threonine-protein kinase 2) up-regulates the activity of AP2M1 by phosphorylation at Thr156 (SQITSQVtGQIGWRR).
  Evidence (PMID 34315807; Homo sapiens): These data confirmed that LRRK2 phosphorylates AP2M1 at Thr 156 in vitro.

RNF111 (E3 ubiquitin-protein ligase Arkadia) up-regulates AP2M1 by ubiquitination.
  Evidence (PMID 20965945; Homo sapiens): Arkadia ubiquitylated the _?2 Subunit at lys130. In addition, arkadia interacted with the ap2 complex, and modified endocytosis of epidermal growth factor receptor (egfr) induced by egf. Arkadia thus appears to regulate egf signalling by modulating endocytosis of egfr through interaction with ap2 complex.